Pathway figure: Tumor necrosis factorA signaling in gastric cancer
Paper: Up-regulation of tumor necrosis factor-α pathway survival genes and of the receptor TNFR2 in gastric cancer. Ana Flávia Teixeira Rossi, et al. World J Gastrointest Oncol. 2019 Apr 15;11(4):281-294. PMC6475670, F5
Possible Homo sapiens genes, matched automatically to the figure's text: TNF, TRADD, TRAF1, FADD, TRAF2

Caption: Tumor necrosis factor-α signaling in gastric cancer. Up-regulation of TNFR2 and anti-apoptotic mediators results in predominance of cell survival pathway gene expression. After tumor necrosis factor (TNF)/TNFR2 interaction, TRAF2, TRAF1 and cellular inhibitor of apoptosis (cIAP) bind to the receptor, which results in NF-κB activation and consequent transcription of anti-apoptotic genes, such as cFLIP. Down-regulation of TNFR1 and CASP3 indicate impairment of the apoptotic pathway. Interaction of TRAF2 with TNFR1 through TRADD disturbs formation of the death-inducing signaling complex (DISC) or also called Complex II, which cleaves and activates caspase-8 and caspase-3. In addition, cFLIP induced by NF-κB inhibits activity of the DISC, rendering cells resistant to apoptosis. miRNAs regulate several genes of this pathway by interfering with cellular processes that contribute to gastric carcinogenesis.
